Category: Glioblastoma cells
Organism: Homo sapiens
Source: Vesiclepedia, tissue

Members (751):
1. A2M, ABCD3, ACAA1, ACAA2, ACADS, ACADVL, ACLY, ACOT7, ACTB, ACTBL2, ACTC1, ACTG1, ACTN1, ACTN4, ACTR1A, ACTR3, ACY1, ADAM10, ADAM9, ADAMTS13, AEBP1, AFP, AGRN, AHCY, AHNAK, AHNAK2, AHSG, ALAD, ALB, ALCAM, ALDH1A1, ALDH1L1, ALDH2, ALDH7A1, ALDH8A1, ALDH9A1, ALDOA, ALDOB, AMBP, AMY1A, ANG, ANXA1, ANXA11, ANXA2, ANXA4, ANXA5, ANXA6, ANXA7, AOX1, AP2A1
2. AP2B1, AP2M1, AP2S1, APOA1, APOB, APOC3, APOD, APOE, APP, ARCN1, ARF1, ARF4, ARHGDIA, ARPC3, ARPC4, ASL, ATP1A1, ATP1A2, ATP1B1, ATP1B3, ATP2B1, ATP2B4, ATP5F1A, ATP5F1B, ATP6V1E1, ATRN, AXL, B2M, BAG2, BANF1, BASP1, BCHE, BHMT, BLMH, BROX, BSG, C1QTNF1, C1QTNF3, C1R, C3, C4A, C5, C9, CA9, CAD, CADM4, CALM1, CALM2, CALM3, CALML5
3. CALR, CAMK2D, CAND1, CANX, CAPN5, CAPN7, CAPNS1, CAPZB, CASP14, CASP3, CAT, CCDC137, CCDC50, CCDC80, CCN1, CCT2, CCT3, CCT4, CCT5, CCT6A, CCT7, CCT8, CD109, CD276, CD44, CD59, CD63, CD70, CD81, CD82, CD9, CDC42, CDH2, CFI, CFL1, CHMP1B, CHMP2A, CHMP2B, CHMP4B, CHMP5, CKAP4, CKB, CLIC1, CLSTN1, CLTA, CLTB, CLTC, CLU, CNP, COL12A1
4. COL18A1, COL5A2, COL6A1, COL6A2, COL6A3, COMP, COPA, COPB1, CP, CPN1, CPNE1, CPS1, CRMP1, CRYAB, CRYZ, CS, CSF1, CSPG4, CSPG5, CSTB, CTNNA1, CTNNB1, CTNND1, CTSA, CTSC, CTSD, CTSZ, CUL4B, CXADR, CXCL8, CYCS, CYFIP1, DCBLD2, DCD, DCTN1, DDB1, DDOST, DDR2, DDX17, DECR1, DHX9, DIP2A, DIP2B, DIP2C, DMD, DMGDH, DNAJA1, DNAJA2, DPM1, DPP7
5. DPYD, DPYS, DSC1, DSG1, DSP, DSTN, DYNC1H1, ECHS1, ECI1, EDIL3, EDNRB, EEF1A1, EEF1B2, EEF1G, EEF2, EFTUD2, EGFR, EHD1, EHD4, EIF2S2, EIF3A, EIF3B, EIF3C, EIF3D, EIF3F, EIF3L, EIF4A1, EIF4A3, EMILIN2, ENO1, ENO3, EPB41L2, EPHA2, EPHA3, EPHB3, EPRS1, EPS15L1, ERP29, EZR, F13A1, F2, F3, F5, F7, FABP7, FAH, FARP1, FARSA, FASN, FAT3
6. FBLN1, FERMT2, FERMT3, FGB, FGF1, FH, FLG2, FLNA, FLNB, FLOT1, FLOT2, FN1, FSCN1, GANAB, GAP43, GAPDH, GARS1, GATM, GBA3, GC, GCAT, GDI2, GFAP, GGH, GIPC1, GJA1, GLG1, GLUD1, GNA11, GNA13, GNAI1, GNAI2, GNAI3, GNAS, GNB1, GNB2, GNG12, GOLGA3, GOLGB1, GPC1, GPI, GPM6A, GPM6B, GPRC5B, GSN, GSTP1, H1-2, H2AC12, H2AC15, H2AC18
7. H2AC20, H2AX, H2AZ1, H2BC12, H2BC13, H3C11, H3C15, H4C4, HARS1, HBA2, HBB, HEXA, HEXB, HIP1, HLA-A, HMGB1, HNRNPA2B1, HNRNPC, HNRNPM, HNRNPU, HP, HPRT1, HPX, HRAS, HRNR, HSD17B10, HSP90AA1, HSP90AB1, HSP90B1, HSPA1A, HSPA2, HSPA4, HSPA5, HSPA8, HSPA9, HSPB1, HSPD1, HSPE1, HSPG2, HTRA1, HYOU1, IARS1, IDH1, IDH2, IGF2R, IGFBP2, IGFBP7, IGSF3, IGSF8, IL1RAP
8. IL6, IPO7, IQGAP1, ITGA3, ITGA5, ITGA6, ITGAV, ITGB1, ITGB3, ITIH1, ITIH2, ITIH3, ITIH4, JAM2, JUP, KCTD12, KIF23, KPLCE, KPNB1, KRT1, KRT10, KRT14, KRT16, KRT17, KRT2, KRT5, KRT6A, KRT6C, KRT9, KTN1, LAMA1, LAMA4, LAMA5, LAMB1, LAMB2, LAMC1, LARS1, LDHB, LDLR, LGALS1, LGALS3, LGALS3BP, LLGL1, LMNA, LOXL2, LPL, LRP1, LSAMP, LTBP3, LTF
9. LUM, MACF1, MACROH2A1, MAN2B1, MAP1B, MAP4K4, MARCKS, MARCKSL1, MARS1, MASP1, MATN2, MCAM, MDH2, MDK, MFGE8, MIF, MMP2, MPZL1, MRC2, MSN, MVP, MYH9, MYL6, MYOF, NADSYN1, NCAM1, NCL, NCOA2, NDRG1, NEDD4, NEDD4L, NES, NHERF2, NIBAN2, NID1, NME2, NPEPPS, NPM1, NPTN, NQO1, NRCAM, NRP1, NRP2, NT5E, OTC, P3H1, P4HA1, P4HB, PA2G4, PABPC1
10. PAICS, PARP1, PCBP1, PCCA, PCCB, PCDH1, PCDHGC3, PDAP1, PDCD6IP, PDIA3, PDIA4, PDIA6, PFKP, PFN1, PFN2, PGAM1, PGD, PGK1, PGM1, PGM2, PHGDH, PICALM, PITPNB, PKM, PLAT, PLAU, PLAUR, PLEC, PLG, PLOD1, PLOD2, PLOD3, PLXNB2, PNP, PPIA, PPIB, PRDX1, PRDX2, PRDX6, PRKDC, PRMT1, PROM1, PRPF8, PRSS1, PRSS3, PSAP, PSMA1, PSMA2, PSMA3, PSMA4
11. PSMA5, PSMA6, PSMA7, PSMB1, PSMB2, PSMB3, PSMB4, PSMB5, PSMB8, PSMC1, PSMC2, PSMC3, PSMC4, PSMC5, PSMC6, PSMD1, PSMD10, PSMD11, PSMD13, PSMD2, PSMD3, PSMD6, PSMD7, PSME3, PTGFRN, PTN, PTPRZ1, PTX3, PYGB, PYGL, QSOX1, RAB10, RAB11A, RAB11B, RAB13, RAB14, RAB1A, RAB2A, RAB35, RAB5C, RAB6A, RAB7A, RAC1, RAC2, RACK1, RALA, RALY, RAN, RAP1A, RAP1B
12. RAP2B, RAP2C, RARS1, RDX, REEP5, RHOA, RPL10, RPL10A, RPL11, RPL12, RPL13, RPL13A, RPL14, RPL17, RPL18, RPL18A, RPL19, RPL21, RPL22, RPL23A, RPL24, RPL26, RPL27, RPL27A, RPL28, RPL3, RPL30, RPL31, RPL34, RPL35A, RPL37, RPL4, RPL5, RPL6, RPL7, RPL7A, RPL9P8, RPLP0, RPLP2, RPN1, RPS11, RPS13, RPS15A, RPS16, RPS17, RPS18, RPS19, RPS21, RPS23, RPS24
13. RPS25, RPS26, RPS27A, RPS3, RPS3A, RPS4X, RPS5, RPS6, RPS8, RPS9, RPSA, RRAS2, RTN3, RTN4, RUVBL1, RUVBL2, S100A10, S100A11, S100A16, S100A6, S100A8, SCARB2, SDC4, SDCBP, SELENBP1, SEPTIN2, SEPTIN7, SEPTIN9, SERINC1, SERPINA1, SERPINA7, SERPINC1, SERPINE2, SERPINF1, SERPINH1, SF3A3, SF3B1, SF3B3, SHBG, SHMT1, SHMT2, SLC19A1, SLC1A3, SLC1A5, SLC25A5, SLC25A6, SLC29A1, SLC2A1, SLC38A2, SLC3A2
14. SLC4A4, SLC7A1, SLC7A5, SLIT1, SLIT2, SNAP23, SND1, SNRNP70, SNRPA, SNRPB, SNRPE, SOD1, SOD2, SPARC, SPAST, SPTAN1, SPTBN1, SRI, SRSF1, SRSF2, SRSF7, SSBP1, SSC5D, STMN1, STOM, STXBP3, SUB1, SYNGR2, TAGLN2, TARS1, TCP1, TENM2, TF, TFRC, TGFB1, TGFBI, THBS1, THBS4, THY1, TIMP1, TIMP2, TKT, TLN1, TMEM106B, TMEM198, TMSB10, TMSB4X, TNC, TNFAIP6, TNIK
15. TOLLIP, TOP1, TPI1, TPM4, TRA2B, TSG101, TSPAN4, TST, TTYH1, TTYH3, TUBA1A, TUBA1B, TUBB, TUBB2B, TUBB3, TUBB4B, TUFM, TXN, TXNDC5, U2AF2, UBA1, UBB, UBR4, UCHL1, UEVLD, UGDH, UGP2, VAPB, VCAN, VCL, VCP, VDAC2, VEGFA, VIM, VPS25, VPS35, VPS37B, VPS4A, VTN, WBP2, WDR1, XPO1, XRCC5, XRCC6, YES1, YWHAB, YWHAE, YWHAG, YWHAH, YWHAQ
16. YWHAZ